A compound

[Properties]
- Formula: C6H13O9P
- Exact mass: 260.0297
- Mol weight: 260.14

[Reactions]
- ATP + D-Tagatose <=> ADP + this compound (R02927, EC 2.7.1.101)
- this compound + ATP <=> D-Tagatose 1,6-bisphosphate + ADP (R03236, EC 2.7.1.11, 2.7.1.144)
- CTP + this compound <=> CDP + D-Tagatose 1,6-bisphosphate (R03237, EC 2.7.1.11)
- UTP + this compound <=> UDP + D-Tagatose 1,6-bisphosphate (R03238, EC 2.7.1.11)
- ITP + this compound <=> IDP + D-Tagatose 1,6-bisphosphate (R03239, EC 2.7.1.11)
- D-Galactose 6-phosphate <=> this compound (R03240, EC 5.3.1.26)
- Galactitol 1-phosphate + NAD+ <=> this compound + NADH + H+ (R05571, EC 1.1.1.251)
- D-Galactosamine 6-phosphate + H2O <=> this compound + Ammonia (R08365, EC 3.5.99.-)
- this compound <=> D-Fructose 6-phosphate (R11623, EC 5.1.3.40)

[Pathways]
- Galactose metabolism (map00052)
- Metabolic pathways (map01100)

This compound is D-Tagatose 6-phosphate.
KEGG compound C01097

[Cross-references]
- PubChem: 4332
- ChEBI: 4251
- PDB-CCD: TA6[PDBj]
- NIKKAJI: J2.731.241A
